# AKT1 (AKT serine/threonine kinase 1) (part 7 of 7)

Organism: Homo sapiens
Source: CollecTRI2
Regulator class: candidate transcription cofactor
Content: signed links from curated resources and from text mining of abstracts (ExTRI2); counts in brackets are statements of an increase or a decrease

Repressed targets, continued:
- RAG1: ExTRI2; PMID 18469817
- ACSL4: ExTRI2; PMID 33872694
- GRHL3 (grainyhead like transcription factor 3): ExTRI2; PMID 27980063
- PTPN1: ExTRI2 (1 up, 2 down); PMID 33093643, 11579209, 15291972, 29051733, 33860662, 32928080
- NPM1: ExTRI2 (1 up, 2 down); PMID 33093643, 27211281, 20237089
- CIB1: ExTRI2; PMID 18823498
- RBPMS: ExTRI2; PMID 36423381
- S100A6: ExTRI2; PMID 24064688
- MIR449A: ExTRI2; PMID 30551450
- MLC1: ExTRI2; PMID 37821359
- SMARCA4: ExTRI2 (0 up, 4 down); PMID 24953335, 35886594, 27486753, 30496141
- NPTX1: ExTRI2 (1 up, 2 down); PMID 21130869, 31113871, 30906475
- MAP1LC3B: ExTRI2; PMID 31558773, 28581446
- FBXO32: ExTRI2 (15 up, 39 down); PMID 17131360, 18346979, 15109499, 18701653, 20228261, 35704697, 15550386, 15931008 and 48 more
- ATF2: ExTRI2; PMID 11154276, 35188421
- MT2A: ExTRI2; PMID 17363595
- APAF1: ExTRI2; PMID 25234814, 25400823
- ATOH1: ExTRI2 (1 up, 1 down); PMID 22159122, 26017781, 29786668
- AQP9 (aquaporin 9): ExTRI2 (1 up, 8 down); PMID 31357762, 31763031, 20587318, 24331633, 30017933, 21867676
- NUMB: ExTRI2; PMID 22428049
- KAT6A: ExTRI2; PMID 29021135
- BCL6: ExTRI2 (1 up, 1 down); PMID 23645209, 23049957, 20348231, 29487385, 36121713
- NEDD4L: ExTRI2 (3 up, 4 down); PMID 28218740, 34233198, 34465632, 34941261, 18197893, 17715136, 32160403, 22458687
- TNNT2: ExTRI2 (1 up, 1 down); PMID 19801490, 35414825
- G6PC1 (glucose-6-phosphatase catalytic subunit 1): ExTRI2 (6 up, 16 down); PMID 10960473, 35124182, 32104036, 30336025, 28951243, 14633850, 17804676, 36828244 and 18 more
- EPHB3: ExTRI2 (0 up, 2 down); PMID 30683134, 35582627
- RGS4: ExTRI2 (0 up, 2 down); PMID 19369446, 30022363
- CSN2: ExTRI2 (3 up, 3 down); PMID 30482199, 34668648, 11174844, 32167419, 16984645, 22426621, 18452624
- RARA: ExTRI2 (1 up, 3 down); PMID 16417524, 27639645, 28035062
- MIR203A: ExTRI2 (0 up, 3 down); PMID 29409974, 32990143, 31600529, 32019904
- MIR200C: ExTRI2; PMID 24885194
- FDFT1 (farnesyl-diphosphate farnesyltransferase 1): ExTRI2 (1 up, 1 down); PMID 32827918
- NCOA3: ExTRI2; PMID 28826365, 31316078
- COX5A: ExTRI2; PMID 37373547
- CRH: ExTRI2 (2 up, 2 down); PMID 15996564, 31740000, 16205782
- PVALB: ExTRI2; PMID 33876772
- VDAC1: ExTRI2 (1 up, 2 down); PMID 24391739, 37160920, 25296756
- LDLR: ExTRI2 (5 up, 6 down); PMID 30941042, 31216345, 29113347, 30025252, 18852694, 33500108
- MST1: ExTRI2 (1 up, 4 down); PMID 25168380, 27618557, 31679687, 30671548, 19940129, 29626488
- PDGFC: ExTRI2 (1 up, 1 down); PMID 36359873
- KIF3C: ExTRI2 (0 up, 2 down); PMID 32020481, 34057012
- FAT4: ExTRI2; PMID 31297980
- LMNA: ExTRI2; PMID 18808171, 23430973, 35896617, 20980393
- LDB3: ExTRI2 (1 up, 1 down); PMID 32922198
- PGK1: ExTRI2 (1 up, 1 down); PMID 34445528, 37946295
- NPEPPS: ExTRI2; PMID 18497063, 16472761
- OSR1 (odd-skipped related transcription factor 1): ExTRI2; PMID 32425550
- ABCA1: ExTRI2 (9 up, 8 down); PMID 16854413, 26743528, 30130150, 35057469, 28580927, 31635197, 22503545, 26110874 and 8 more
- ESRRA: ExTRI2 (4 up, 1 down); PMID 23836899, 34184087, 33755174
- HLA-DRB4: ExTRI2 (0 up, 2 down); PMID 21179458, 37341216
- MIR300: ExTRI2; PMID 26824419
- SVEP1: ExTRI2; PMID 32371982
- IFI27: ExTRI2 (0 up, 6 down); PMID 24970806, 29596872, 21752881, 28157137, 26261511, 21103079
- RHOB: ExTRI2 (6 up, 9 down); PMID 15169915, 24085402, 22070397, 28323887, 31200451, 38123008, 18840672, 16796923 and 2 more
- MIR33B: ExTRI2; PMID 30845380
- NCSTN: ExTRI2 (0 up, 2 down); PMID 29899688, 25996556
- CRMP1: ExTRI2 (1 up, 1 down); PMID 27599716, 30381241
- SGK3: ExTRI2 (1 up, 2 down); PMID 29516642, 27481935, 27602769, 24009430
- FOXO3: ExTRI2 (60 up, 110 down); PMID 12464387, 26739095, 11694570, 17409645, 21621563, 24580070, 23732517, 18360030 and 242 more
- NFYA: ExTRI2; PMID 30392062
- LINC00472: ExTRI2; PMID 32110098
- DUOXA2: ExTRI2; PMID 36585857
- CCNG2: ExTRI2 (1 up, 4 down); PMID 29720957, 19784964
- TLR5: ExTRI2; PMID 37433685
- CDKN2D: ExTRI2 (0 up, 2 down); PMID 28729699, 17873901
- FAM13A: ExTRI2; PMID 25609086, 36749583
- NTS: ExTRI2; PMID 22700584
- SPTBN4 (spectrin beta, non-erythrocytic 4): ExTRI2; PMID 34276302
- CLDN4: ExTRI2 (0 up, 2 down); PMID 22544349, 35760010
- PHLPP2: ExTRI2 (2 up, 5 down); PMID 30543152, 30910432, 20089132, 29738771, 25823655, 25829425, 24945731, 29223853 and 3 more
- IL17RB: ExTRI2 (1 up, 1 down); PMID 30692510, 31462074
- BACH2 (BACH transcriptional regulator 2): ExTRI2; PMID 26620562
- PPME1: ExTRI2; PMID 31714894, 29577269
- ST8SIA4: ExTRI2; PMID 28427206
- PFN1: ExTRI2 (1 up, 1 down); PMID 30402867, 26955879
- INPP4B: ExTRI2 (1 up, 1 down); PMID 35640821, 35087519, 31632078
- SPI1: ExTRI2 (6 up, 2 down); PMID 35810308, 20190819, 37463943, 11133986, 25631773
- VHL: ExTRI2 (1 up, 1 down); PMID 23315288, 36813772
- ROCK2: ExTRI2; PMID 14567792, 16855220
- ATM: ExTRI2 (1 up, 1 down); PMID 23633493, 29285139
- RAB4A: ExTRI2; PMID 20728450
- NET1: ExTRI2; PMID 15684429
- GJB1 (gap junction protein beta 1): ExTRI2 (0 up, 5 down); PMID 16679308, 17150971, 34321418
- VNN1: ExTRI2; PMID 31340209
- CXADRP1: ExTRI2; PMID 31815041
- CTSB: ExTRI2 (0 up, 3 down); PMID 29074104, 25063079, 26097873, 21901288
- AIFM1: ExTRI2; PMID 32805372, 24581231, 23613836
- GHRL: ExTRI2 (0 up, 4 down); PMID 18957841, 30294900, 22691550
- IRS2: ExTRI2 (7 up, 5 down); PMID 14596677, 29699606, 29400692, 34151583, 36919849, 33623407, 37307472, 16007268 and 4 more
- VTCN1: ExTRI2 (1 up, 2 down); PMID 31664539, 25374071, 30008617, 28064317
- MSTN: ExTRI2 (3 up, 7 down); PMID 30025893, 28811636, 33554779, 21228768, 22768110, 30726112, 35761679, 29359224 and 2 more
- NUS1: ExTRI2; PMID 29217477
- GPR17: ExTRI2; PMID 35163437
- SCIMP: ExTRI2; PMID 37057624
- GRB7: ExTRI2 (0 up, 3 down); PMID 20126311, 33162827
- TP63: ExTRI2 (1 up, 2 down); PMID 27980063, 37971211
- KLF3: ExTRI2; PMID 32030969
- PCSK9: ExTRI2 (1 up, 5 down); PMID 33500108, 30864739, 28554582, 29113347
- RETN (resistin): ExTRI2 (1 up, 4 down); PMID 12437985, 19473519, 24424064, 26811539, 32581589
- SLC11A2: ExTRI2 (0 up, 2 down); PMID 25239763
- PDCD1: ExTRI2 (1 up, 1 down); PMID 27511728, 30266108, 29396710
- TAGLN (transgelin): ExTRI2 (4 up, 5 down); PMID 26694173, 12882977, 25201081, 23773626, 34338296, 16310342, 19074484
- PIAS1: ExTRI2 (1 up, 1 down); PMID 36208271, 26255181
- SRSF3: ExTRI2; PMID 22859706
- NFKB1: ExTRI2 (1 up, 1 down); PMID 22192357, 22676255
- DSP: ExTRI2; PMID 12727836
- NR1D1: ExTRI2; PMID 35418126
- HLA-DQB2: ExTRI2; PMID 25457987
- KCNMA1: ExTRI2; PMID 28430866
- TGFB2: ExTRI2 (3 up, 5 down); PMID 12011061, 37648688, 20720562, 34299278, 22585995, 25084773, 30991049
- SAV1: ExTRI2; PMID 30944303
- CRP: ExTRI2 (1 up, 1 down); PMID 23182717, 31887543
- RUNX3: ExTRI2 (1 up, 2 down); PMID 26657794, 27766776, 33687910
- ITPR3: ExTRI2 (1 up, 1 down); PMID 18723000, 37185229, 23852728, 21030605
- PTPA: ExTRI2 (1 up, 1 down); PMID 27235860, 19633102, 31301304, 21393428
- CBS: ExTRI2 (1 up, 2 down); PMID 21504365, 28396512, 36711154, 35758651
- SMAD3: ExTRI2 (6 up, 7 down); PMID 16362038, 12876289, 32424654, 26866713, 29438665, 23142729, 23963623, 23567184 and 3 more
- FBXW7: ExTRI2 (0 up, 2 down); PMID 33537812, 33355365
- MUL1: ExTRI2; PMID 28276453
- BRCA2: ExTRI2 (0 up, 2 down); PMID 24336406, 17143532
- GSK3B: ExTRI2 (149 up, 166 down); PMID 19356694, 15201165, 29490668, 11756553, 25145299, 18387957, 22999562, 17986027 and 504 more
- TOPBP1: ExTRI2 (1 up, 1 down); PMID 28573382, 31625572, 30631149, 17006541, 31964753
- BMF: ExTRI2 (1 up, 2 down); PMID 26181206, 17360431
- CHKA: ExTRI2 (0 up, 3 down); PMID 19639215, 16574813
- HDAC2: ExTRI2 (2 up, 5 down); PMID 24616922, 28960099, 35494464, 37180749, 20481652
- CD80: ExTRI2 (0 up, 2 down); PMID 31112530, 30348950
- OGT: ExTRI2; PMID 36916376
- S100P: ExTRI2 (2 up, 3 down); PMID 29975926, 27125425, 26797416
- SFRP5: ExTRI2 (0 up, 2 down); PMID 26869333

Targets with no sign in the literature, given a positive sign by the database's default rules (434):
- HCK (HCK proto-oncogene, Src family tyrosine kinase): ExTRI2; PMID 27840303
- FAM50B (family with sequence similarity 50 member B): ExTRI2; PMID 37866607
- ANP32A: ExTRI2; PMID 28731192
- CTSZ: ExTRI2; PMID 28662101
- FBP2: ExTRI2; PMID 26810065
- BACH1 (BTB domain and CNC homolog 1): ExTRI2; PMID 33220333
- MSI2: ExTRI2; PMID 31957818
- TTN: ExTRI2; PMID 28676430, 18096819, 20184888, 19639676
- KNSTRN (kinetochore localized astrin (SPAG5) binding protein): ExTRI2; PMID 31781484
- ARHGAP22: ExTRI2; PMID 21969604
- MIR30A: ExTRI2; PMID 30770779
- IGFBP4: ExTRI2; PMID 29992318
- SRPK1: ExTRI2; PMID 24703948
- TSPAN3: ExTRI2; PMID 30367526
- PICK1: ExTRI2; PMID 31735337
- ZFP36: ExTRI2; PMID 27708140
- PPP2R5C: ExTRI2; PMID 36799263
- TCF21: ExTRI2; PMID 36805487
- GNG7: ExTRI2; PMID 34500338
- STARD13 (StAR related lipid transfer domain containing 13): ExTRI2; PMID 20600027
- PIP5K1C: ExTRI2; PMID 26149501
- PFKL: ExTRI2; PMID 27186417
- TPM3: ExTRI2; PMID 37077765
- RCAN2: ExTRI2; PMID 27604858
- SERPINA1: ExTRI2; PMID 26177797
- MGAT5: ExTRI2; PMID 29431199
- WDR26: ExTRI2; PMID 33056990
- SI: ExTRI2; PMID 30529552
- COPS8 (COP9 signalosome subunit 8): ExTRI2; PMID 23095642
- IAPP: ExTRI2; PMID 33934404
- USP4: ExTRI2; PMID 22706160
- UXS1 (UDP-glucuronate decarboxylase 1): ExTRI2; PMID 11877387
- NFIB: ExTRI2; PMID 28954282
- CEP170: ExTRI2; PMID 33755436
- NORAD: ExTRI2; PMID 36018477
- ZNRF2 (zinc and ring finger 2): ExTRI2; PMID 27775798
- GRM5: ExTRI2; PMID 36105302
- CD63: ExTRI2; PMID 35966296
- KLK6: ExTRI2; PMID 18283336
- INF2: ExTRI2; PMID 37985384
- RBL1 (RB transcriptional corepressor like 1): ExTRI2; PMID 34638509
- TRIM65: ExTRI2; PMID 37021067
- ITGA10 (integrin subunit alpha 10): ExTRI2; PMID 32363922
- SERPINC1: ExTRI2; PMID 35992834
- FBXO31: ExTRI2; PMID 29343641
- MIR498: ExTRI2; PMID 32271433
- FOXP2: ExTRI2; PMID 35607372
- DTNBP1: ExTRI2; PMID 22771711
- PLAC8: ExTRI2; PMID 32934697, 16170375
- DGKI: ExTRI2; PMID 37555472
- E2F6 (E2F transcription factor 6): ExTRI2; PMID 31508283
- SKIL: ExTRI2; PMID 23178716
- AK1: ExTRI2; PMID 25145583
- PIK3R5: ExTRI2; PMID 32024814
- ABI1: ExTRI2; PMID 17480206
- CSK: ExTRI2; PMID 31011187
- SLC25A4: ExTRI2; PMID 12738797
- DHX15: ExTRI2; PMID 34654883
- PIK3CG: ExTRI2; PMID 32538764, 17433823
- RGS5: ExTRI2; PMID 35474734
- SMARCC1: ExTRI2; PMID 16568092
- MGST3: ExTRI2; PMID 27468976
- REG1A (regenerating family member 1 alpha): ExTRI2; PMID 18283119
- RXRA: ExTRI2; PMID 37877337
- GZMB: ExTRI2; PMID 29396710
- NNAT: ExTRI2; PMID 36473542
- TAS2R62P: ExTRI2; PMID 15192701
- FHOD1: ExTRI2; PMID 12857739, 37985384
- DOCK7: ExTRI2; PMID 36711811
- PITX2: ExTRI2; PMID 37937323
- CAMKK2: ExTRI2; PMID 30460698
- TNK2: ExTRI2; PMID 28539360, 25257795, 23598414, 28189676
- EMP1: ExTRI2; PMID 34976153, 28662101
- CADM3: ExTRI2; PMID 36502948
- HMGCS2: ExTRI2; PMID 20137896
- TNNT3: ExTRI2; PMID 22592404
- GGPS1: ExTRI2; PMID 14985133
- FCGR2B: ExTRI2; PMID 38193040
- OLIG2: ExTRI2; PMID 33833342
- HSD11B2: ExTRI2; PMID 18032797
- EPS8: ExTRI2; PMID 25149679
- RORB: ExTRI2; PMID 23673109
- USP8: ExTRI2; PMID 20484045, 20064931
- CYTH2: ExTRI2; PMID 24303080
- HLA-A: ExTRI2; PMID 24244023
- ADD3: ExTRI2; PMID 25592804
- CADM2: ExTRI2; PMID 29506532
- GNAI2: ExTRI2; PMID 26275051
- DDIT4L: ExTRI2; PMID 15632201
- SLK: ExTRI2; PMID 20231902, 37490513
- YWHAG: ExTRI2; PMID 28745316
- YAF2: ExTRI2; PMID 30506950
- NAGLU: ExTRI2; PMID 30816438
- BABAM1: ExTRI2; PMID 26027929
- CYP4F3: ExTRI2; PMID 21703360
- AATF: ExTRI2; PMID 30338213, 36377831, 17006618
- LINC00839: ExTRI2; PMID 32619088
- PA2G4: ExTRI2; PMID 36749086
- OVGP1: ExTRI2; PMID 37013674
- PAQR4: ExTRI2; PMID 37945022
- OSMR: ExTRI2; PMID 30684280
- SPON2: ExTRI2; PMID 25751394
- JAK3: ExTRI2; PMID 36018477
- NTSR1: ExTRI2; PMID 16619032
- SNORA23: ExTRI2; PMID 33710804
- FNDC4: ExTRI2; PMID 34418326
- CDK7: ExTRI2; PMID 31462705
- CD33: ExTRI2; PMID 10455184
- UBAP2L: ExTRI2; PMID 35304439
- ETS2 (ETS proto-oncogene 2, transcription factor): ExTRI2; PMID 11027273
- MYF5: ExTRI2; PMID 9658178
- TCF7: ExTRI2; PMID 35792753
- RAB13: ExTRI2; PMID 28602209
- ITGA8: ExTRI2; PMID 30612403
- MMP11: ExTRI2; PMID 34367983
- DOCK10: ExTRI2; PMID 16676402
- ARHGAP24: ExTRI2; PMID 27385097
- CAV2: ExTRI2; PMID 31642198
- ESM1: ExTRI2; PMID 26894862
- FLCN: ExTRI2; PMID 37083230
- DPYSL3: ExTRI2; PMID 26934554
- ADGRE5: ExTRI2; PMID 37907543
- SH3BP4: ExTRI2; PMID 19122209
- CUL4B: ExTRI2; PMID 34002487
- FGF18: ExTRI2; PMID 37643784
- SRSF5: ExTRI2; PMID 23536862
- RASSF10: ExTRI2; PMID 32423821
- BCAS2 (BCAS2 pre-mRNA processing factor): ExTRI2; PMID 30813351
- FXN: ExTRI2; PMID 23039828
- LIMS1: ExTRI2; PMID 14551191
- DCK: ExTRI2; PMID 24294360
- ALPI: ExTRI2; PMID 19183448
- MYO1C: ExTRI2; PMID 28602209
- NR1I3: ExTRI2; PMID 31352609, 22155110
- UBE2I: ExTRI2; PMID 23708104
- KCNH2: ExTRI2; PMID 18791070
- LINC01133: ExTRI2; PMID 36269860
- SDHB: ExTRI2; PMID 27856430
- ITGA3: ExTRI2; PMID 36281226
- HRAS: ExTRI2; PMID 37214397, 38202644, 37482261
- RBBP5: ExTRI2; PMID 37077765
- MUCL1: ExTRI2; PMID 26725324
- SDC1: ExTRI2; PMID 34367983
- SIK1: ExTRI2; PMID 36806887
- RAB14: ExTRI2; PMID 28602209
- TBC1D1: ExTRI2; PMID 18701652, 19208911, 17274760, 28602209
- SH3GL2: ExTRI2; PMID 24736727
- WNT5B: ExTRI2; PMID 34367983
- TBX3 (T-box transcription factor 3): ExTRI2; PMID 31202624, 19571885
- TRPV2 (transient receptor potential cation channel subfamily V member 2): ExTRI2; PMID 34167050
- KLK1: ExTRI2; PMID 18689794
- PLEKHO1: ExTRI2; PMID 24777252
- PER2: ExTRI2; PMID 30343691
- RHOD: ExTRI2; PMID 29284478
- PDIA4: ExTRI2; PMID 33159506
- RPS6KA6: ExTRI2; PMID 24378853, 35607372
- KMT2D: ExTRI2; PMID 36636064
- HCN1: ExTRI2; PMID 30053369
- SMC1A: ExTRI2; PMID 37212524
- MIR17HG: ExTRI2; PMID 29455644
- GPHN: ExTRI2; PMID 23077067
- SPTBN2: ExTRI2; PMID 34887379
- S100A16: ExTRI2; PMID 31118765
- USF1: ExTRI2; PMID 24859236
- IQGAP1: ExTRI2; PMID 15355962, 26051604, 15521075, 15567178, 25492863, 16245300
- CELF1: ExTRI2; PMID 33269537
- ELMO1 (engulfment and cell motility 1): ExTRI2; PMID 34993193
- MAP4K1: ExTRI2; PMID 31011187
- MAGT1: ExTRI2; PMID 31743516
- ZFP82: ExTRI2; PMID 28677721
- CCNF: ExTRI2; PMID 28954236
- PKN2: ExTRI2; PMID 35985358, 17332740
- DNAJC5: ExTRI2; PMID 16243840
- COL5A2: ExTRI2; PMID 33750300
- ST3GAL4: ExTRI2; PMID 29667779
- COL27A1: ExTRI2; PMID 30612403
- HRK: ExTRI2; PMID 32750040
- PPM1H: ExTRI2; PMID 34941261
- IGKV5-2 (immunoglobulin kappa variable 5-2): ExTRI2; PMID 15313431
- DSC3 (desmocollin 3): ExTRI2; PMID 26261554
- SMARCB1: ExTRI2; PMID 16568092
- KCNJ2: ExTRI2; PMID 34646152
- TEAD4 (TEA domain transcription factor 4): ExTRI2; PMID 35581606
- HCN2: ExTRI2; PMID 33240105
- GNG5: ExTRI2; PMID 35188421
- USP18: ExTRI2; PMID 32770981
- GFPT1: ExTRI2; PMID 19170765
- TRIP10: ExTRI2; PMID 23819628
- CHRM1: ExTRI2; PMID 33491544
- PTN: ExTRI2; PMID 16507572
- IQGAP2: ExTRI2; PMID 12376551
- FRAT2: ExTRI2; PMID 23074275
- LRIG1: ExTRI2; PMID 27465333
- RGS16 (regulator of G protein signaling 16): ExTRI2; PMID 36414916
- RANBP3: ExTRI2; PMID 23948303
- S100B: ExTRI2; PMID 27048377
- B3GNT5: ExTRI2; PMID 32575164
- SLPI: ExTRI2; PMID 33157202
- INHBB: ExTRI2; PMID 28215965
- GATA3: ExTRI2; PMID 27833268
- PLD1: ExTRI2; PMID 12376551, 30310520
- VCL (vinculin): ExTRI2; PMID 20841379, 30588028
- CYTH3 (cytohesin 3): ExTRI2; PMID 22609160
- PKN1: ExTRI2; PMID 29045568, 36744264
- RPS6KA3: ExTRI2; PMID 36566564
- F2R: ExTRI2; PMID 30115538
- GTSE1: ExTRI2; PMID 31781484
- SRA1: ExTRI2; PMID 30393033
- RAB11B: ExTRI2; PMID 30326930
- METAP1D: ExTRI2; PMID 23815882
- SLC22A6: ExTRI2; PMID 28493713
- TRIM17: ExTRI2; PMID 20559321
- OSBPL2: ExTRI2; PMID 29947926
- PHB2: ExTRI2; PMID 24522204
- HTR1D: ExTRI2; PMID 35813473
- P4HA3: ExTRI2; PMID 31627190
- NCF1: ExTRI2; PMID 7618083, 7947751
- U2AF2: ExTRI2; PMID 34635782
- RAPGEF5: ExTRI2; PMID 33596421
- MIR942 (microRNA 942): ExTRI2; PMID 24970806
- DAPK1 (death associated protein kinase 1): ExTRI2; PMID 21168190
- KDM6A: ExTRI2; PMID 23732671
- PC: ExTRI2; PMID 32356550
- UBE2C: ExTRI2; PMID 21556051
- WNT2B: ExTRI2; PMID 34790379
- ADAMTS18: ExTRI2; PMID 33997938
- EPDR1: ExTRI2; PMID 35004274
- DEK: ExTRI2; PMID 35698073
- PBK: ExTRI2; PMID 25687885, 31781484
- PSMB10: ExTRI2; PMID 31781484
- SOX5 (SRY-box transcription factor 5): ExTRI2; PMID 31325096
- CAPN2: ExTRI2; PMID 19568240
- RMDN3: ExTRI2; PMID 15283964
- ACTN4: ExTRI2; PMID 25216292
- ADRB2: ExTRI2; PMID 11809767
- VASH1 (vasohibin 1): ExTRI2; PMID 35474734
- BMP15: ExTRI2; PMID 25598069
- DAB1: ExTRI2; PMID 32641498
- VTN: ExTRI2; PMID 33211735, 38182704
- CLK1: ExTRI2; PMID 23308182
- DDIAS: ExTRI2; PMID 17515607
- EDC3: ExTRI2; PMID 20051463
- ITGA11: ExTRI2; PMID 32363922
- MIIP: ExTRI2; PMID 32196585
- ITPR1: ExTRI2; PMID 18284596
- DENND1A: ExTRI2; PMID 26055712
- MAP4K4: ExTRI2; PMID 36502948
- PCMT1: ExTRI2; PMID 37596654
- STK33: ExTRI2; PMID 35328342
- AFDN: ExTRI2; PMID 24269953
- ACTR2: ExTRI2; PMID 27184932
- ALYREF: ExTRI2; PMID 19106628, 18562279
- CDKL3: ExTRI2; PMID 21508686
- LBR: ExTRI2; PMID 27105349
- HNRNPK: ExTRI2; PMID 22015967, 19653139
- DLAT: ExTRI2; PMID 36544660
- FXYD5: ExTRI2; PMID 22494103
- MIR377: ExTRI2; PMID 29604392
- OCRL: ExTRI2; PMID 15829501
- LARP1: ExTRI2; PMID 28650797
- AADAT: ExTRI2; PMID 33450879
- ARFIP2: ExTRI2; PMID 11478794, 15809304
- CERS1: ExTRI2; PMID 33267708
- CYP2C8: ExTRI2; PMID 34765572
- FAP: ExTRI2; PMID 28412748
- RNF11: ExTRI2; PMID 16123141
- IKBKE: ExTRI2; PMID 22737270
- ZFYVE9: ExTRI2; PMID 22942286
- NPW (neuropeptide W): ExTRI2; PMID 28249734
- WNT16: ExTRI2; PMID 26100275
- EIF5A2: ExTRI2; PMID 24178756
- RBMS3: ExTRI2; PMID 25520193
- FAM30A: ExTRI2; PMID 31043791
- CARHSP1: ExTRI2; PMID 15910284
- MDK: ExTRI2; PMID 36594100
- PRDX2: ExTRI2; PMID 33017884
- POLI: ExTRI2; PMID 27734913
- SEC24C: ExTRI2; PMID 37187422, 34359969
- SCIN: ExTRI2; PMID 14764529
- KLHL3: ExTRI2; PMID 26435498
- USP10: ExTRI2; PMID 36248971
- HOXD-AS2: ExTRI2; PMID 33250958
- IVNS1ABP: ExTRI2; PMID 20362551
- CDX1: ExTRI2; PMID 24836459
- RNF41: ExTRI2; PMID 30543152
- CASP6: ExTRI2; PMID 27468976
- CHMP2A: ExTRI2; PMID 11753656
- PYCR2: ExTRI2; PMID 38101533
- SCN1A: ExTRI2; PMID 34375627
- AFAP1L2: ExTRI2; PMID 21084565
- CSF3R: ExTRI2; PMID 30612403
- NEAT1: ExTRI2; PMID 36018477
- GNA13: ExTRI2; PMID 35291564, 25193986
- CD247: ExTRI2; PMID 28600288
- ITCH: ExTRI2; PMID 35116552, 21135252, 19808964
- ABCC6: ExTRI2; PMID 33918053
- DIRAS3: ExTRI2; PMID 24476894
- VGLL1: ExTRI2; PMID 31816819
- ISL1: ExTRI2; PMID 34713362
- TRPV6: ExTRI2; PMID 20041238
- INPP5J (inositol polyphosphate-5-phosphatase J): ExTRI2; PMID 33537929
- CP: ExTRI2; PMID 21332026
- TRIM11: ExTRI2; PMID 34650700
- WDFY2: ExTRI2; PMID 31789342
- MIR1183: ExTRI2; PMID 36241055
- CTDSP2: ExTRI2; PMID 25990325
- SLC40A1: ExTRI2; PMID 37980334
- CREB3L1: ExTRI2; PMID 27362941
- MAPK7: ExTRI2; PMID 22374674
- BAG5: ExTRI2; PMID 38139359
- IFNLR1: ExTRI2; PMID 36193089
- ZNF24: ExTRI2; PMID 36505791
- ARL4D: ExTRI2; PMID 18240926
- MIR184: ExTRI2; PMID 24157866
- RHOC: ExTRI2; PMID 22896661, 22070397
- SFPQ: ExTRI2; PMID 36915153
- LRG1 (leucine rich alpha-2-glycoprotein 1): ExTRI2; PMID 37258465
- PTTG1: ExTRI2; PMID 15922332
- PIK3C2A: ExTRI2; PMID 33999393
- SNHG1: ExTRI2; PMID 34646377, 38053377
- UBC: ExTRI2; PMID 20371624
- GAS5: ExTRI2; PMID 37620425
- PKD1: ExTRI2; PMID 16926624
- VEGFB (vascular endothelial growth factor B): ExTRI2; PMID 22687987
- VLDLR: ExTRI2; PMID 18729224
- ARHGEF9: ExTRI2; PMID 24359616
- PPP2R5D: ExTRI2; PMID 33942996
- OSCAR: ExTRI2; PMID 24630975
- ACTR3: ExTRI2; PMID 33462407, 27184932
- TGFBI: ExTRI2; PMID 31865146
- STOX1: ExTRI2; PMID 30092105
- BCR: ExTRI2; PMID 1903516
- PTK6: ExTRI2; PMID 37760618
- FIS1: ExTRI2; PMID 30210614
- SLC43A1: ExTRI2; PMID 31345230
- SH3RF1 (SH3 domain containing ring finger 1): ExTRI2; PMID 17535800, 30361695, 12376551
- LRP8: ExTRI2; PMID 18729224
- POTEF: ExTRI2; PMID 21069433
- OR3A4P: ExTRI2; PMID 30710550
- SACK1H: ExTRI2; PMID 33755436
- OCSTAMP: ExTRI2; PMID 20882308
- FCHO1: ExTRI2; PMID 34413495
- MAP3K3 (mitogen-activated protein kinase kinase kinase 3): ExTRI2; PMID 30628663
- ZBTB16: ExTRI2; PMID 24339862
- ABI3: ExTRI2; PMID 28978070
- INVS: ExTRI2; PMID 27220846
- CHD4 (chromodomain helicase DNA binding protein 4): ExTRI2; PMID 36819582
- PRKD3: ExTRI2; PMID 18483269
- KANK1: ExTRI2; PMID 31642198
- PLIN1: ExTRI2; PMID 23576171
- PHF20: ExTRI2; PMID 22334668
- TEF: ExTRI2; PMID 30515906
- MAF1: ExTRI2; PMID 25502566
- PLXNB1: ExTRI2; PMID 21059203, 11937491
- SOX8: ExTRI2; PMID 28880896
- WAS: ExTRI2; PMID 17664349, 26411260, 12376551, 28539360
- PPL: ExTRI2; PMID 19583808
- SATB2: ExTRI2; PMID 28937318
- DOCK6 (dedicator of cytokinesis 6): ExTRI2; PMID 23462102
- FER: ExTRI2; PMID 37760618
- MIR340 (microRNA 340): ExTRI2; PMID 29441908
- ATXN1: ExTRI2; PMID 32867826
- RAB11FIP5: ExTRI2; PMID 15451025
- PARD6A: ExTRI2; PMID 12376551, 10873802
- ELFN2 (extracellular leucine rich repeat and fibronectin type III domain containing 2): ExTRI2; PMID 35081534
- TDRG1: ExTRI2; PMID 32597316
- SKAP1: ExTRI2; PMID 37511629
- DPYSL2: ExTRI2; PMID 26480649, 36621846
- CCAT2 (colon cancer associated transcript 2): ExTRI2; PMID 29298720
- TXNDC5: ExTRI2; PMID 31331361
- CACNA1E: ExTRI2; PMID 37720935
- GAB1: ExTRI2; PMID 36578822
- CARD11: ExTRI2; PMID 24548923
- PLEK: ExTRI2; PMID 17583407
- PTP4A2 (protein tyrosine phosphatase 4A2): ExTRI2; PMID 25193986
- MIR1270: ExTRI2; PMID 35016264
- MIR26A1: ExTRI2; PMID 33341564
- XCL1 (X-C motif chemokine ligand 1): ExTRI2; PMID 35792753
- TENM4: ExTRI2; PMID 27468976
- TNFRSF8: ExTRI2; PMID 21295499
- AVEN: ExTRI2; PMID 25573060
- CIDEC: ExTRI2; PMID 21636835
- TBC1D13 (TBC1 domain family member 13): ExTRI2; PMID 28602209
- RERG: ExTRI2; PMID 22415214
- EIF4EBP2: ExTRI2; PMID 21841310
- PGM2 (phosphoglucomutase 2): ExTRI2; PMID 24558105
- NT5C (5', 3'-nucleotidase, cytosolic): ExTRI2; PMID 28059163
- ZIC1: ExTRI2; PMID 36775380, 33772101
- GRAMD1B: ExTRI2; PMID 29934528
- MIR211: ExTRI2; PMID 31124134
- OSBPL3: ExTRI2; PMID 34584127
- MNDA: ExTRI2; PMID 26275051
- VAMP8: ExTRI2; PMID 17666488
- PDF: ExTRI2; PMID 23815882
- HOXC5: ExTRI2; PMID 24955524
- NISCH: ExTRI2; PMID 15157156
- FXYD1: ExTRI2; PMID 32063830
- FTH1: ExTRI2; PMID 37008632
- ACSS1: ExTRI2; PMID 29296215
- ABL1: ExTRI2; PMID 33093643
- DACH1: ExTRI2; PMID 35474734
- TERF1: ExTRI2; PMID 33690611, 29097657
- NDRG4: ExTRI2; PMID 32187107
- ACTL6A: ExTRI2; PMID 31649264
- TIRAP (TIR domain containing adaptor protein): ExTRI2; PMID 38202644
- HTT: ExTRI2; PMID 12062094, 18992820, 17329427, 18615096, 15843398, 24619418
- CASC2: ExTRI2; PMID 28865121
- DERL1: ExTRI2; PMID 35291564
- OIP5: ExTRI2; PMID 28184024
- ARHGAP15: ExTRI2; PMID 23760270
- MTHFD1L: ExTRI2; PMID 32456526
- UBE2S: ExTRI2; PMID 27593939
- MIR1290: ExTRI2; PMID 33722298
- COL3A1: ExTRI2; PMID 34461940
- NOTCH4: ExTRI2; PMID 35941043, 25740432
- RARB: ExTRI2; PMID 27639645
- PSAT1: ExTRI2; PMID 33574926
- TFAP4: ExTRI2; PMID 28981098
- NGEF: ExTRI2; PMID 25676701
- CYLD: ExTRI2; PMID 23347154
- USP35: ExTRI2; PMID 34131114
- IL18R1: ExTRI2; PMID 19082482
- PPM1B: ExTRI2; PMID 33194024
- SMN2: ExTRI2; PMID 23467345
- MGP: ExTRI2; PMID 35509185
- EP400 (E1A binding protein p400): ExTRI2; PMID 31010589
- CXCR5: ExTRI2; PMID 31350734
- KCNQ1OT1: ExTRI2; PMID 35218109
- CHFR (checkpoint with forkhead and ring finger domains): ExTRI2; PMID 20044603
- GNB5: ExTRI2; PMID 34894939
- MYL2: ExTRI2; PMID 26212012
- FADD: ExTRI2; PMID 9879987
- STX1A: ExTRI2; PMID 26692932
- CREBZF: ExTRI2; PMID 35094653
